# leghemoglobin reductase
KEGG ortholog K28782
Symbol: FLBR
EC: 1.6.2.6
